Regulon: GamR regulon
Organism: Bacillus subtilis subsp. subtilis str. 168
Source: RegPrecise 3
Regulator type: Transcription factor
Regulation mode: repressor
Size: 3 genes in 2 operons
Method: comparative genomics reconstruction; positions are relative to the first gene's start codon
Biological process: Glucosamine utilization
Effector: Glucosamine-6-phosphate
Regulator family: GntR/Others
Regulator locus tag: BSU02370
Regulog: GamR - Bacillales

Regulated operons:
Operon gamA-gamP
  Sites: AAATTCGTAATGACAAGTAT at -75 (score 5); AAATTGGTCATAACAAATAT at -52 (score 5.9)
  gamA (BSU02360): Glucosamine-6-phosphate deaminase (EC 3.5.99.6)
  gamP (BSU02350): PTS system, Glucosamine-specific IIB component (EC 2.7.1.69) / PTS system, Glucosamine-specific IIC component (EC 2.7.1.69) / PTS system, Glucosamine-specific IIA component (EC 2.7.1.69)
Operon gamR
  Sites: ATATTTGTTATGACCAATTT at -186 (score 5.9); ATACTTGTCATTACGAATTT at -163 (score 5)
  gamR (BSU02370): Predicted transcriptional regulator of glucosamine utilization, GntR family
